Tetrahydrofolate interconversion in Methylococcus capsulatus (strain ATCC 33009 / NCIMB 11132 / Bath)

Class: One-carbon metabolism

Member: Formate--tetrahydrofolate ligase, gene fhs (MCA2219), UniProt Q605Q9, EC 6.3.4.3
  (6S)-5,6,7,8-tetrahydrofolate + formate + ATP = (6R)-10-formyltetrahydrofolate + ADP + phosphate [RHEA:20221]
  Evidence for the pathway: by sequence model
Member: Serine hydroxymethyltransferase, gene glyA (MCA1660), UniProt Q607U4, EC 2.1.2.1
  (6R)-5,10-methylene-5,6,7,8-tetrahydrofolate + glycine + H2O = (6S)-5,6,7,8-tetrahydrofolate + L-serine [RHEA:15481]
  Cofactors: pyridoxal 5'-phosphate
  Location: Cytoplasm
  Evidence for the pathway: by sequence model
